MNXR119219: protein O-GlcNAcase

Reaction: N-acetyl-D-glucosamine (MNXM1105935) + a [protein]-(L-serine/L-threonine) (MNXM147004) = N-Acetyl-beta-D-glucosaminyl-glycopeptide (MNXM63459) + H2O (WATER)
Not balanced or not checked.
EC numbers: 3.2.1.169 (protein O-GlcNAcase)

The same reaction in each source database:
- MetaCyc RXN-15215: a [protein] N-acetyl-beta-D-glucosaminy-(L-serine/L-threonine) + H2O => N-acetyl-D-glucosamine + a [protein]-(L-serine/L-threonine)
